Cyclic 2,3-diphosphoglycerate biosynthesis in Methanothermobacter thermautotrophicus (strain ATCC 29096 / DSM 1053 / JCM 10044 / NBRC 100330 / Delta H) (Methanobacterium thermoautotrophicum)

Class: Thermoadapter biosynthesis

Sub-pathway: cyclic 2,3-diphosphoglycerate from 2-phospho-D-glycerate
Step 1 of 2: 2-phosphoglycerate kinase, gene pgk2 (MTH_1883), UniProt O27911, EC 2.7.2.16
  (2R)-2-phosphoglycerate + ATP = (2R)-2,3-bisphosphoglycerate + ADP + H(+) [RHEA:42408]
  Cofactors: a divalent metal cation
  Function: Catalyzes the phosphorylation of 2-phosphoglycerate to 2,3-diphosphoglycerate. Involved in the biosynthesis of cyclic 2,3-bisphosphoglycerate, a thermoprotectant.
  Evidence for the pathway: by sequence model
